zileuton
Mus musculus, Comparative Toxicogenomics Database, MeSH C063449

Zileuton affects the expression of protein:
- Ptgs2, Tnf (PMID 18059327)
- Icam1 (PMID 15266012)
- Il13 (PMID 15927844)

Zileuton results in increased expression of mRNA:
- Col10a1, Col2a1, Sox9 (PMID 19544365)

Zileuton affects the expression of protein modified form:
- Mapk1, Mapk3 (PMID 18059327)

Zileuton results in decreased activity of protein:
- Alox5 (PMID 11694324)

Interactions in context:
- zileuton inhibits the reaction [ALOX5 protein promotes the reaction [Ovalbumin results in increased abundance of Leukotriene B4]] (PMID 12794006)
- zileuton inhibits the reaction [ALOX5 protein promotes the reaction [Ovalbumin results in increased abundance of Leukotriene C4]] (PMID 12794006)
- zileuton inhibits the reaction [ALOX5 protein promotes the reaction [Ovalbumin results in increased abundance of Leukotriene D4]] (PMID 12794006)
- zileuton inhibits the reaction [ALOX5 protein promotes the reaction [Ovalbumin results in increased abundance of Leukotriene E4]] (PMID 12794006)
- zileuton inhibits the reaction [Ovalbumin results in increased expression of ALOX5 mRNA] (PMID 12794006)
- [zileuton results in decreased activity of ALOX5 protein] which results in decreased abundance of Leukotriene B4 (PMID 9593866)
- [zileuton results in decreased activity of ALOX5 protein] which results in decreased expression of NOS1 (PMID 11694324)
- zileuton inhibits the reaction [Ovalbumin results in increased expression of CCL11 mRNA] (PMID 12794006)
- zileuton inhibits the reaction [CCL12 protein results in increased abundance of Leukotriene B4] (PMID 12388339)
- zileuton inhibits the reaction [Ovalbumin results in increased expression of CCL12 mRNA] (PMID 12794006)
- zileuton inhibits the reaction [CCL2 protein results in increased abundance of Leukotriene B4] (PMID 12388339)
- zileuton inhibits the reaction [Ovalbumin results in increased expression of CCL2 mRNA] (PMID 12794006)
- zileuton inhibits the reaction [CXCL1 protein results in increased abundance of Leukotriene B4] (PMID 12388339)
- zileuton inhibits the reaction [Ovalbumin results in increased expression of EPX protein] (PMID 12794006)
- zileuton inhibits the reaction [dinitrobenzenesulfonic acid results in increased expression of ICAM1 protein] (PMID 15821759)
- zileuton inhibits the reaction [Ovalbumin results in increased expression of IL13 mRNA] (PMID 12794006)
- zileuton inhibits the reaction [Bleomycin results in increased expression of IL1B protein] (PMID 17118201)
- zileuton inhibits the reaction [Ovalbumin results in increased expression of IL4 mRNA] (PMID 12794006)
- zileuton inhibits the reaction [Lipopolysaccharides results in increased expression of ITGAM protein] (PMID 15328337)
- zileuton inhibits the reaction [Bleomycin results in increased activity of MPO protein] (PMID 17118201)
- zileuton inhibits the reaction [dinitrobenzenesulfonic acid results in increased activity of MPO protein] (PMID 15821759)
- zileuton inhibits the reaction [Ovalbumin results in increased expression of MPO protein] (PMID 12794006)
- zileuton inhibits the reaction [Tetradecanoylphorbol Acetate results in increased activity of MPO protein] (PMID 7812673)
- zileuton inhibits the reaction [Ovalbumin results in increased expression of MUC5AC mRNA] (PMID 12794006)
- zileuton inhibits the reaction [Ovalbumin results in increased expression of MUC5AC protein] (PMID 12794006)
- zileuton inhibits the reaction [dinitrobenzenesulfonic acid affects the localization of OCLN protein] (PMID 16670640)
- zileuton inhibits the reaction [Tetrachlorodibenzodioxin results in increased expression of PTGS2 mRNA] (PMID 28487374)
- zileuton inhibits the reaction [dinitrobenzenesulfonic acid results in increased expression of SELE protein] (PMID 15821759)
- zileuton inhibits the reaction [dinitrobenzenesulfonic acid results in increased expression of SELP protein] (PMID 15821759)
- zileuton inhibits the reaction [dinitrobenzenesulfonic acid affects the localization of TJP1 protein] (PMID 16670640)
- zileuton inhibits the reaction [Bleomycin results in increased expression of TNF protein] (PMID 17118201)
- zileuton inhibits the reaction [dinitrobenzenesulfonic acid results in increased expression of VCAM1 protein] (PMID 15821759)

Effects on cell and tissue processes:
- zileuton inhibits the reaction [Adenosine Triphosphate results in increased apoptotic process], in Peritoneal Cavity, Macrophages, Cells, Cultured (PMID 18984060)
- zileuton inhibits the reaction [Crotalid Venoms results in increased detection of mechanical stimulus involved in sensory perception of pain], in Foot (PMID 33259823)
